CCDC93 (Homo sapiens): relations recorded in Comparative Toxicogenomics Database
Pathway Commons computed the links between genes from records about chemicals. Many just mean that two genes share a chemical or a treatment in the cited papers.

CCDC93 has its state changed by AQP7 [PMID 11972053, 32406909]; AQP9 [PMID 11972053, 19341753, 32406909]; AS3MT [PMID 28537708, 32406909]; CTSL [PMID 23968587, 32406909]; GSTO1 [PMID 16930657, 32406909]; PNP [PMID 12928150, 19248796, 32406909]; SLCO1B1 [PMID 16479312, 32406909].
CCDC93 is affected by 2,4,6-tribromophenol [PMID 31675489]; 2,4-dibromophenyl 2,4,6-tribromophenyl ether [PMID 31675489]; CGP 52608 [PMID 28238834]; FR900359 [PMID 37730182]; Resveratrol [PMID 23557933]; Zinc deficiency [PMID 18593933]; aflatoxin B1 [PMID 27153756]; all-trans-retinoic acid [PMID 15498508]; arsenite(3-) [PMID 32406909]; bisphenol A [PMID 20678512, 25181051, 31675489, 34947998]; calcitriol [PMID 16002434]; copper(II) sulfate [PMID 19549813]; cyclosporin A [PMID 20106945]; doxorubicin [PMID 29803840]; ethyl methanesulfonate [PMID 23649840]; hydrogen peroxide [PMID 18951874]; isobutanol [PMID 29432896]; methyl methanesulfonate [PMID 23649840]; methylmercury chloride [PMID 28001369]; paracetamol [PMID 17585979, 21420995, 33387578]; silicon dioxide [PMID 25351596]; sodium arsenite [PMID 30528433]; sunitinib [PMID 31533062]; tamibarotene [PMID 15498508]; tert-butyl hydroperoxide [PMID 15336504].
CCDC93 is affected by theophylline [PMID 18951874]; valproic acid [PMID 15901671, 28001369].
CCDC93 is in a complex with G3BP1; RORA.